CXCL2: innate immunity interactions
Curated in InnateDB. Organism: Homo sapiens.

- CXCL2 physically interacts with RELA (physical interaction; CXCL2 dna). chromatin immunoprecipitation assays, epithelial cell, cervical cancer cell line, PMID 15722553
- Cleavage reaction involving CXCL2 and MMP1 (protein cleavage; MMP1 as enzyme, CXCL2 as enzyme target). protease assay, PMID 18660381
- Cleavage reaction involving CXCL2 and MMP9 (protein cleavage; MMP9 as enzyme, CXCL2 as enzyme target). protease assay, PMID 18660381
- Cleavage reaction involving MMP12 and CXCL2 (protein cleavage; MMP12 as enzyme, CXCL2 as enzyme target). protease assay, PMID 18660381
- Complex of 4 interactors (physical association; IL8 dna). coimmunoprecipitation, epithelial cell, bronchial epithelial cell, PMID 11509627
- KLF6 interacts with CXCL2 (physical association; CXCL2 dna). chromatin immunoprecipitation assay, epithelial cell, colorectal cancer cell line, PMID 24634218
- RELA interacts with CXCL2 (physical association; CXCL2 dna). chromatin immunoprecipitation assay, epithelial cell, colorectal cancer cell line, PMID 24634218